ADH1A (alcohol dehydrogenase 1A (class I), alpha polypeptide)
Signalling relations curated in SPIKE. Organism: Homo sapiens.

- Upstream: PSIP1 activates (+) ADH1A by transcription regulation [Fatma 2004, PMID 15238362]